Organism: Homo sapiens

Subunits:
Tyrosine-protein kinase BTK (BTK, UniProt Q06187), EC 2.7.10.2. Plays a crucial role in B-cell ontogeny. Transiently phosphorylates GTF2I on tyrosine residues in response to B-cell receptor cross-linking. Required for the formation of functional ARID3A DNA-binding complexes
Guanine nucleotide-binding protein G(I)/G(S)/G(T) subunit beta-1 (GNB1, UniProt P62873). Guanine nucleotide-binding proteins (G proteins) are involved as a modulator or transducer in various transmembrane signaling systems. The beta and gamma chains are required for the GTPase activity, for replacement of GDP by GTP, and for G protein-effector interaction.
Gγ (GNG2, UniProt P59768). Guanine nucleotide-binding protein G(I)/G(S)/G(O) subunit gamma-2 is a guanine nucleotide-binding proteins (G protein) involved as a modulator or transducer in various transmembrane signaling systems. The beta and gamma chains are required for the GTPase activity, for replacement of GDP by GTP, and for G protein- effector interaction

Enzyme or complex: G protein complex (BTK, GNG1, GNG2)